Pathway figure: Significant Genes Associated with Mortality and Disease Progression in Grade II and III Glioma
Paper: Significant Genes Associated with Mortality and Disease Progression in Grade II and III Glioma. Bo Mi Choi, et al. Biomedicines. 2024 Apr;12(4). PMC11048596, F5
Candidate Homo sapiens genes, from OCR of the figure and alias matching: RPSA, RPL19, FRAT1, CTBP2, RPS12, DKK3, BMP2, DDB2, RPL18A, C6, FSTL1, MDM2, ID4, E2F2, TNFRSF1A, SLC2A3, MAFF, 100187907

Caption: Bioinformatics network analysis visualizing the interactions between eight significant genes discovered in this research (CER1, FRAT1, FSTL1, RPSA, BMP2, RPL18A, RPL19, and RPS12), and twelve independent genes from ten oncogenic signaling pathways (E2F2 [cell cycle signaling pathway], CTBP2 [Notch signaling], MAFF [Nrf2 signaling], SLC2A3 [Nrf2 signaling], ECSIT [PI3K signaling], HSP90B1 [PI3K signaling], TNFRSF1A [PI3K signaling], PAK1 [RTK signaling], ID4 [TGF-β signaling], DDB2 [p53 signaling], MDM2 [p53 and cell cycle signaling], and DKK3 [Wnt/β-catenin signaling]) that have been significantly associated with prognosis in patients with GBM. The network was generated using Cytoscape with the functional enrichment of GO terms and biological pathways. CER1, cerberus 1; FRAT1, FRAT regulator of WNT signaling pathway 1; FSTL1, follistatin like 1; RPSA, ribosomal protein SA; BMP2, bone morphogenetic protein 2; RPL18A, ribosomal protein L18A; RPL19, ribosomal protein L19; RPS12, ribosomal protein S12; E2F2, E2F transcription factor 2; CTBP2, C-terminal-binding protein 2; MAFF, MAF bZIP transcription factor F; Nrf2, nuclear factor erythroid 2-related factor 2; SLC2A3, solute carrier family 2 member 3; ECSIT, evolutionarily conserved signaling intermediate in Toll pathways; PI3K, phosphatidylinositol 3-kinase; HSP90B1, heat shock protein 90 kDa beta member 1; TNFRSF1A, tumor necrosis factor receptor superfamily member 1A; PAK1, p21 activated kinase 1; RTK, receptor tyrosine kinase; ID4, inhibitor of DNA binding 4; TGF-β, transforming growth factor beta; DDB2, damage-specific DNA-binding protein 2; MDM2, mouse double minute 2 homolog; DKK3, dickkopf-3; GBM, glioblastoma multiforme; GO, gene ontology
